RHEA:64600: an alpha-D-mannosyl-(1<->6)-1D-myo-inositol-1-phospho-N-(2-hydroxy-very-long-chain fatty acyl)-(R)-4-hydroxysphingoid base + a 1,2-diacyl-sn-glycero-3-phospho-(1D-myo-inositol) = an alpha-D-mannosyl-6-(1D-myo-inositol phospho)-(1<->6)-1D-myo-inositol-1-phospho-N-(2-hydroxy-very-long-chain fatty acyl)-(R)-4-hydroxysphingoid base + a 1,2-diacyl-sn-glycerol

Left side:
- an alpha-D-mannosyl-(1<->6)-1D-myo-inositol-1-phospho-N-(2-hydroxy-very-long-chain fatty acyl)-(R)-4-hydroxysphingoid base [α-D-mannosyl-(1↔6)-1D-myo-inositol-1-phospho-N-(2-hydroxy-very-long-chain fatty acyl)-(R)-4-hydroxysphingoid base(1−)]: CHEBI:155932; formula C18H31NO18PR2, charge -1; SMILES *C(O)C(=O)N[C@@H](COP(=O)([O-])O[C@@H]1[C@H](O)[C@H](O)[C@@H](O)[C@H](O)[C@H]1O[C@H]1O[C@H](CO)[C@@H](O)[C@H](O)[C@@H]1O)[C@H](O)[C@@H](*)O
- a 1,2-diacyl-sn-glycero-3-phospho-(1D-myo-inositol) [1-phosphatidyl-1D-myo-inositol(1−)]: CHEBI:57880; formula C11H16O13PR2, charge -1; SMILES *C(=O)OC[C@H](COP(=O)([O-])O[C@@H]1[C@H](O)[C@H](O)[C@@H](O)[C@H](O)[C@H]1O)OC(*)=O
Right side:
- an alpha-D-mannosyl-6-(1D-myo-inositol phospho)-(1<->6)-1D-myo-inositol-1-phospho-N-(2-hydroxy-very-long-chain fatty acyl)-(R)-4-hydroxysphingoid base [α-D-mannosyl-6-(1D-myo-inositol phospho)-(1↔6)-1D-myo-inositol-1-phospho-N-(2-hydroxy-very-long-chain fatty acyl)-(R)-4-hydroxysphingoid base]: CHEBI:155933; formula C24H41NO26P2R2, charge -2; SMILES *C(O)C(=O)N[C@@H](COP(=O)([O-])O[C@@H]1[C@H](O)[C@H](O)[C@@H](O)[C@H](O)[C@H]1O[C@H]1O[C@H](COP(=O)([O-])O[C@@H]2[C@H](O)[C@H](O)[C@@H](O)[C@H](O)[C@H]2O)[C@@H](O)[C@H](O)[C@@H]1O)[C@H](O)[C@@H](*)O
- a 1,2-diacyl-sn-glycerol [1,2-diacyl-sn-glycerol]: CHEBI:17815; formula C5H6O5R2, charge 0; SMILES [1*]C(=O)OC[C@H](CO)OC([2*])=O
Reaction SMILES (left to right): *C(O)C(=O)N[C@@H](COP(=O)([O-])O[C@@H]1[C@H](O)[C@H](O)[C@@H](O)[C@H](O)[C@H]1O[C@H]1O[C@H](CO)[C@@H](O)[C@H](O)[C@@H]1O)[C@H](O)[C@@H](*)O.*C(=O)OC[C@H](COP(=O)([O-])O[C@@H]1[C@H](O)[C@H](O)[C@@H](O)[C@H](O)[C@H]1O)OC(*)=O>>*C(O)C(=O)N[C@@H](COP(=O)([O-])O[C@@H]1[C@H](O)[C@H](O)[C@@H](O)[C@H](O)[C@H]1O[C@H]1O[C@H](COP(=O)([O-])O[C@@H]2[C@H](O)[C@H](O)[C@@H](O)[C@H](O)[C@H]2O)[C@@H](O)[C@H](O)[C@@H]1O)[C@H](O)[C@@H](*)O.[1*]C(=O)OC[C@H](CO)OC([2*])=O
Status: approved, chemically balanced.
Specific form of: an alpha-D-mannosylinositol-1-phospho-N-(2-hydroxyacyl)-4R-hydroxysphingoid base + a 1,2-diacyl-sn-glycero-3-phospho-(1D-myo-inositol) = an inositol-1-phospho-D-mannosyl-alpha-1->6-inositol-1-phospho-N-(2-hydroxyacyl)-4R-hydroxysphingoid base + a 1,2-diacyl-sn-glycerol (RHEA:66288)
General form of 1 reaction(s):
- an alpha-D-mannosyl-(1<->6)-1D-myo-inositol-1-phospho-N-[(R)-2-hydroxy-very-long-chain fatty acyl]-(R)-4-hydroxysphingoid base + a 1,2-diacyl-sn-glycero-3-phospho-(1D-myo-inositol) = an alpha-D-mannosyl-6-(1D-myo-inositol phospho)-(1<->6)-1D-myo-inositol-1-phospho-N-[(R)-2-hydroxy-very-long-chain fatty acyl]-(R)-4-hydroxysphingoid base + a 1,2-diacyl-sn-glycerol (RHEA:64540)

Literature: PMID:9368028
